Category: Memory Loss
Organism: Homo sapiens
Source: DisGeNet, disease

Members (40):
1. ACHE, AKAP5, APP, AVP, BCL2, CHRM1, CHRNA7, COMT, DRD2, GABRA5, GIT1, GRPR, HLA-DPB1, HRH3, HTR1A, HTR6, HTR7, IGF2, IL1B, INS, KL, LNPEP, MAGI2, MAPT, MDK, MIF, NPY, NQO2, PNOC, PSEN1, REL, SIGMAR1, SLC17A6, SLC17A7, SLC6A3, SLC6A4, SPHK2, STAT3, SYP, VEGFA